mycothiol oxidation (MetaCyc pathway; reactions matched in BKMS-react)

1. 2 mycothiol + NADP+ = mycothione + NADPH + H+
   enzyme: mycothione reductase (EC 1.8.1.15)
   note: see R05715 (NADH); natural substrates
   ids: KEGG R05716,R06290; MetaCyc 1.8.1.15-RXN; SABIO-RK 5310; BRENDA BR29459
2. 2 mycothiol + NAD+ = mycothione + NADH + H+
   enzyme: mycothione reductase (EC 1.8.1.15)
   note: see R05716 (NADPH); natural substrates
   ids: KEGG R05715,R06289; MetaCyc 1.8.1.15-RXN_WOP; BRENDA BR29459_WOP
3. mycothiol + hydrogen peroxide = mycothione + H2O
   enzyme: no enzyme assigned
   note: natural substrates
   ids: MetaCyc RXN1G-6
Gene names in square brackets are Swiss-Prot proteins with that EC number.